Ligand: DC-EBIO
Type: synthetic organic

Targets:
1. KCa2.2 [KCNN2] (activator, agonist; pEC50 4.6; human; PMID 16239218)
2. KCa2.3 [KCNN3] (activator, agonist; pEC50 4.9; human; PMID 17584055)
3. KCa3.1 [KCNN4] (activator, agonist; pEC50 6.1; human; PMID 11160649)